Reaction: NAD+ + Coenzyme A + 2-Oxoadipate <-> NADH + H+ + CO2 + Glutaryl-CoA (SABIO-RK)

Azotobacter vinelandii: dihydrolipoyl dehydrogenase (EC 1.2.4.2 2.3.1.61 1.8.1.4), sucA (P20707), sucB (P20708), P18925, P18925. Source: Kinetic properties of the 2-oxoglutarate dehydrogenase complex from Azotobacter vinelandii. Evidence for the formation of a precatalytic complex with 2-oxoglutarate (PMID 10848975).
  - Coenzyme A + 2-Oxoadipate + NAD+ => NADH + Glutaryl-CoA + H+ + CO2; pH 7, 25 °C; concentration(Coenzyme A) 5e-05 M, Km(2-Oxoadipate) 3.2e-05 ± 4e-06 M, concentration(2-Oxoadipate) 0.002 M, concentration(unknown compound) 0.002 to 0.02 mg/ml, Vmax 5e-06 ± 1.667e-06 mol s^-1 g^-1, concentration(NAD+) 0.0025 M